# Module M10.3: translation

Organism: Corynebacterium glutamicum ATCC 13032
Source: Abasy Atlas
Method: natural decomposition of the regulatory network into locally independent modules

Genes:
- acn: aconitate hydratase
- acnR: TETR family transcriptional regulator
- arnR: hypothetical protein
- cg0009: hypothetical protein
- cg0041: solute-binding lipoprotein, signal peptid
- cg0042: ABC transporter protein membrane protein
- cg0043: ABC transporter ATP-binding protein
- cg0044: solute-binding lipoprotein, signal peptide
- cg0045: ABC transporter membrane protein
- cg0046: ABC transporter ATP-binding protein
- cg0111
- cg0120: esterase
- cg0235: arabinosyltransferase, membrane protein
- cg0438: glycosyltransferase
- cg0446: succinate dehydrogenase flavoprotein subunit
- cg0447: succinate dehydrogenase/fumarate reductase iron-sulfur subunit
- cg0448: hypothetical protein
- cg0621: hypothetical protein
- cg0622
- cg0623: cobalt transport system, permease component
- cg0624: oxidoreductase
- cg0753: hypothetical protein
- cg0793: hypothetical protein
- cg0794: cobalamin synthesis protein/P47K
- cg0795: FAD-dependent pyridine nucleotide-disulphide oxidoreductase
- cg0998
- cg1090: gamma-glutamyltranspeptidase precursor
- cg1332: hydrolase
- cg1447
- cg1456: signal transduction protein
- cg1577: hydrolase
- cg1670
- cg1905: hypothetical protein
- cg1909: hypothetical protein
- cg1911: hypothetical protein
- cg1918
- cg1948
- cg1967: hypothetical protein
- cg2033: hypothetical protein
- cg2061: hypothetical protein
- cg2311: SAM-dependent methyltransferase
- cg2336
- cg2430
- cg2797: hypothetical protein
- cg2870: Na+/H+-dicarboxylate symporter
- cg2896: endoglucanase
- cg2903
- cg2904: hypothetical protein
- cg2911: ABC-type Mn/Zn transport system, Mn/Zn-binding (lipo)protein (surface adhesin)
- cg2912: ABC-type cobalamin/Fe3+-siderophores transport system, ATPase component
- cg2913
- cg3210
- cg3220: hypothetical protein
- cg3314
- cg3316
- cg3343: membrane protein
- cg3389: dehydrogenase
- cg3390: hypothetical protein
- cg3391: myo-inositol 2-dehydrogenase
- gat: glutamine amidotransferase
- glyA: serine hydroxymethyltransferase
- glyR: ArsR family transcriptional regulator
- htaD: hypothetical protein
- ino1: myo-inositol-1-phosphate synthase
- ipsA: LacI family transcription regulator
- malR: MarR family transcriptional regulator
- metE: 5-methyltetrahydropteroyltriglutamate-- homocysteine S-methyltransferase
- murA: UDP-N-acetylglucosamine 1-carboxyvinyltransferase
- pbpS: membrane carboxypeptidase, penicillin-binding protein
- pta: phosphotransacetylase
- res: recombinase
- ripA: AraC family transcriptional regulator
- rpf1: RPF protein precursor
- rplB: 50S ribosomal protein L2
- rplC: 50S ribosomal protein L3
- rplP: 50S ribosomal protein L16
- rplV: 50S ribosomal protein L22
- rpsC: 30S ribosomal protein S3
- rpsJ: 30S ribosomal protein S10
- rpsS: 30S ribosomal protein S19
- rsmH: S-adenosyl-methyltransferase MraW
- thiC: thiamine biosynthesis protein ThiC
- traP: hypothetical protein
- znR: ArsR family transcriptional regulator
- zur: ferric uptake regulation protein

Enriched processes: translation (GO:0006412, q = 2.7e-02); cell adhesion (GO:0007155, q = 1.7e-02)
